Curated chemical-gene interactions, Comparative Toxicogenomics Database
Organism: Caenorhabditis elegans

The compound results in decreased activity of protein:
- folt-1 (PMID 17475669)

Interactions in context:
- the compound inhibits the reaction [FOLT-1 protein results in increased uptake of Folic Acid] (PMID 17475669)

Compound: Sulfasalazine (MeSH D012460)
